Organism: Homo sapiens

Subunits
Cullin-associated NEDD8-dissociated protein 1 (CAND1, UniProt Q86VP6). Key assembly factor of SCF (SKP1-CUL1-F-box protein) E3 ubiquitin ligase complexes that promotes the exchange of the substrate-recognition F-box subunit in SCF complexes, thereby playing a key role in the cellular repertoire of SCF complexes. Acts as a F-box protein exchange factor. The exchange activity of CAND1 is coupled with cycles of neddylation conjugation: in the deneddylated state, cullin-binding CAND1 binds CUL1-RBX1, increasing dissociation of the SCF complex and promoting exchange of the F-box protein. Probably plays a similar role in other cullin-RING E3 ubiquitin ligase complexes.
Cullin-1 (CUL1, UniProt Q13616). Core component of multiple cullin-RING-based SCF (SKP1-CUL1-F-box protein) E3 ubiquitin-protein ligase complexes, which mediate the ubiquitination of proteins involved in cell cycle progression, signal transduction and transcription. In the SCF complex, serves as a rigid scaffold that organizes the SKP1-F-box protein and RBX1 subunits. May contribute to catalysis through positioning of the substrate and the ubiquitin-conjugating enzyme. The E3 ubiquitin-protein ligase activity of the complex is dependent on the neddylation of the cullin subunit and exchange of the substrate recognition component is mediated by TIP120A/CAND1. The functional specificity of the SCF complex depends on the F-box protein as substrate recognition component. SCF(BTRC) and SCF(FBXW11) direct ubiquitination of CTNNB1 and participate in Wnt signaling. SCF(FBXW11) directs ubiquitination of phosphorylated NFKBIA. SCF(BTRC) directs ubiquitination of NFKBIB, NFKBIE, ATF4, SMAD3, SMAD4, CDC25A, FBXO5 and probably NFKB2. SCF(SKP2) directs ubiquitination of phosphorylated CDKN1B/p27kip and is involved in regulation of G1/S transition. SCF(SKP2) directs ubiquitination of ORC1, CDT1, RBL2, ELF4, CDKN1A, RAG2, FOXO1A, and probably MYC and TAL1. SCF(FBXW7) directs ubiquitination of cyclin E, NOTCH1 released notch intracellular domain (NICD), and probably PSEN1. SCF(FBXW2) directs ubiquitination of GCM1. SCF(FBXO32) directs ubiquitination of MYOD1. SCF(FBXO7) directs ubiquitination of BIRC2 and DLGAP5. SCF(FBXO33) directs ubiquitination of YBX1. SCF(FBXO1) directs ubiquitination of BCL6 and DTL but does not seem to direct ubiquitination of TP53. SCF(BTRC) mediates the ubiquitination of NFKBIA at 'Lys-21' and 'Lys-22'; the degradation frees the associated NFKB1-RELA dimer to translocate into the nucleus and to activate transcription. SCF(CCNF) directs ubiquitination of CCP110. SCF(FBXL3) and SCF(FBXL21) direct ubiquitination of CRY1 and CRY2. SCF(FBXO9) direct ubiquitination of TTI1 and TELO2. SCF(FBXO10) directs ubiquitination of BCL2.
E3 ubiquitin-protein ligase RBX1 (RBX1, UniProt P62877), EC 6.3.2.-. E3 ubiquitin ligase component of multiple cullin-RING-based E3 ubiquitin-protein ligase complexes which mediate the ubiquitination and subsequent proteasomal degradation of target proteins, including proteins involved in cell cycle progression, signal transduction, transcription and transcription-coupled nucleotide excision repair. The functional specificity of the E3 ubiquitin-protein ligase complexes depends on the variable substrate recognition components. As a component of the CSA complex promotes the ubiquitination of ERCC6 resulting in proteasomal degradation. Through the RING-type zinc finger, seems to recruit the E2 ubiquitination enzyme, like CDC34, to the complex and brings it into close proximity to the substrate. Probably also stimulates CDC34 autoubiquitination. May be required for histone H3 and histone H4 ubiquitination in response to ultraviolet and for subsequent DNA repair. Promotes the neddylation of CUL1, CUL2, CUL4 and CUL4 via its interaction with UBE2M. Involved in the ubiquitination of KEAP1, ENC1 and KLHL41. In concert with ATF2 and CUL3, promotes degradation of KAT5 thereby attenuating its ability to acetylate and activate ATM.

Enzyme or complex: CAND1-CUL1-RBX1 complex